Pathway: AMP biosynthesis via salvage pathway
Organism: Polaromonas naphthalenivorans (strain CJ2)

Class: Purine metabolism

Sub-pathway: AMP from ADP
Step 1 of 1: Adenylate kinase, gene adk (Pnap_1920), UniProt A1VNK2, EC 2.7.4.3
  AMP + ATP = 2 ADP [RHEA:12973]
  Location: Cytoplasm
  Evidence for the pathway: by sequence model
